KCTD9 protein (gene KCTD9, UniProt A6QQG5, BMDBP02620)

Organism: Bos taurus
Type: enzyme
General function: Involved in protein binding

Associated metabolites
Potassium